Propylhexedrine hydrochloride
KEGG drug D08444
Also called: Eventin (TN)

Properties:
- Formula: C10H21N. HCl
- Exact mass: 191.1441
- Mol weight: 191.74

Efficacy:
- Sympathomimetic

Targets:
- ADRA1
- ADRA2

Pathways of the targets:
- Neuroactive ligand-receptor interaction (hsa04080)
- Vascular smooth muscle contraction (hsa04270)

Classification:
- Target-based classification of drugs > G Protein-coupled receptors > Rhodopsin family > Adrenaline > ADRA1
- Target-based classification of drugs > G Protein-coupled receptors > Rhodopsin family > Adrenaline > ADRA2

Comment:
- Chemical structure group: DG01919

Cross-references:
- CAS: 6192-95-6
- PubChem: 96025130
- LigandBox: D08444
